Cisplatin (part 24 of 34)
Homo sapiens, Comparative Toxicogenomics Database, MeSH D002945

- [Cisplatin co-treated with jinfukang] results in decreased expression of TPM1 mRNA (PMID 27392435)
- [Cisplatin co-treated with jinfukang] results in decreased expression of TPM2 mRNA (PMID 27392435)
- [Cisplatin co-treated with jinfukang] results in decreased expression of TPM4 mRNA (PMID 27392435)
- TPMT gene SNP affects the susceptibility to Cisplatin (PMID 19898482)
- [Cisplatin co-treated with jinfukang] results in decreased expression of TPPP3 mRNA (PMID 27392435)
- [Cisplatin co-treated with jinfukang] results in decreased expression of TPRKB mRNA (PMID 27392435)
- [Cisplatin co-treated with jinfukang] results in increased expression of TPRN mRNA (PMID 27392435)
- [Cisplatin co-treated with jinfukang] results in decreased expression of TPT1-AS1 mRNA (PMID 27392435)
- [Cisplatin co-treated with jinfukang] results in increased expression of TPTE2P5 mRNA (PMID 27392435)
- [Cisplatin co-treated with jinfukang] results in decreased expression of TRA2A mRNA (PMID 27392435)
- [Piroxicam co-treated with Cisplatin] results in increased expression of TRA2A mRNA (PMID 21858171)
- [Cisplatin co-treated with jinfukang] results in decreased expression of TRA2B mRNA (PMID 27392435)
- [Cisplatin co-treated with jinfukang] results in increased expression of TRABD mRNA (PMID 27392435)
- [Cisplatin co-treated with jinfukang] results in increased expression of TRADD mRNA (PMID 27392435)
- TRADD protein results in decreased susceptibility to Cisplatin (PMID 16734730)
- [Cisplatin co-treated with jinfukang] results in decreased expression of TRAF1 mRNA (PMID 27392435)
- Cisplatin promotes the reaction [jinfukang results in decreased expression of TRAF2 mRNA] (PMID 27392435)
- jinfukang promotes the reaction [Cisplatin results in decreased expression of TRAF2 mRNA] (PMID 27392435)
- TRAF2 protein affects the susceptibility to Cisplatin (PMID 32238696)
- [Piroxicam co-treated with Cisplatin] results in decreased expression of TRAF3IP2 mRNA (PMID 21858171)
- [Cisplatin co-treated with jinfukang] results in increased expression of TRAF4 mRNA (PMID 27392435)
- Cisplatin promotes the reaction [jinfukang results in increased expression of TRAF7 mRNA] (PMID 27392435)
- jinfukang promotes the reaction [Cisplatin results in increased expression of TRAF7 mRNA] (PMID 27392435)
- [Cisplatin co-treated with jinfukang] results in increased expression of TRAK1 mRNA (PMID 27392435)
- [Cisplatin co-treated with jinfukang] results in increased expression of TRAK2 mRNA (PMID 27392435)
- [Cisplatin co-treated with jinfukang] results in decreased expression of TRAM1 mRNA (PMID 27392435)
- [Cisplatin co-treated with jinfukang] results in increased expression of TRANK1 mRNA (PMID 27392435)
- diethyl maleate inhibits the reaction [Cisplatin results in decreased expression of TRAP1 protein] (PMID 17853063)
- TRAP1 protein results in decreased susceptibility to Cisplatin (PMID 17853063)
- [Cisplatin co-treated with jinfukang] results in decreased expression of TRAPPC2B mRNA (PMID 27392435)
- [Cisplatin co-treated with jinfukang] results in increased expression of TRAPPC6A mRNA (PMID 27392435)
- [Cisplatin co-treated with jinfukang] results in increased expression of TRERF1 mRNA (PMID 27392435)
- [Cisplatin co-treated with jinfukang] results in increased expression of TREX1 mRNA (PMID 27392435)
- Cisplatin inhibits the reaction [Piroxicam results in decreased expression of TRHDE mRNA] (PMID 21858171)
- [Cisplatin co-treated with jinfukang] results in decreased expression of TRIB1 mRNA (PMID 27392435)
- TRIB3 protein affects the susceptibility to Cisplatin (PMID 16217747)
- [Cisplatin co-treated with jinfukang] results in increased expression of TRIM17 mRNA (PMID 27392435)
- [Cisplatin co-treated with jinfukang] results in increased expression of TRIM22 mRNA (PMID 27392435)
- [Cisplatin co-treated with jinfukang] results in increased expression of TRIM26 mRNA (PMID 27392435)
- [Piroxicam co-treated with Cisplatin] results in decreased expression of TRIM28 mRNA (PMID 21858171)
- [Cisplatin co-treated with jinfukang] results in increased expression of TRIM3 mRNA (PMID 27392435)
- [Cisplatin co-treated with jinfukang] results in increased expression of TRIM31 mRNA (PMID 27392435)
- [Cisplatin co-treated with jinfukang] results in increased expression of TRIM35 mRNA (PMID 27392435)
- [Cisplatin co-treated with jinfukang] results in decreased expression of TRIM36 mRNA (PMID 27392435)
- [Cisplatin co-treated with jinfukang] results in increased expression of TRIM45 mRNA (PMID 27392435)
- [Cisplatin co-treated with jinfukang] results in decreased expression of TRIM61 mRNA (PMID 27392435)
- [Cisplatin co-treated with jinfukang] results in increased expression of TRIM65 mRNA (PMID 27392435)
- [Cisplatin co-treated with jinfukang] results in increased expression of TRIM6-TRIM34 mRNA (PMID 27392435)
- [Cisplatin co-treated with jinfukang] results in increased expression of TRIM8 mRNA (PMID 27392435)
- Cisplatin promotes the reaction [jinfukang results in decreased expression of TRIO mRNA] (PMID 27392435)
- jinfukang promotes the reaction [Cisplatin results in decreased expression of TRIO mRNA] (PMID 27392435)
- [Cisplatin co-treated with jinfukang] results in increased expression of TRIOBP mRNA (PMID 27392435)
- TRIP13 protein affects the susceptibility to Cisplatin (PMID 16217747)
- [Cisplatin co-treated with jinfukang] results in decreased expression of TRMT10A mRNA (PMID 27392435)
- [Cisplatin co-treated with jinfukang] results in decreased expression of TRMT13 mRNA (PMID 27392435)
- [Cisplatin co-treated with jinfukang] results in increased expression of TRMT2A mRNA (PMID 27392435)
- [Cisplatin co-treated with Panobinostat] affects the expression of TRPC2 mRNA (PMID 21791302)
- 4-amylcinnamoylanthranilic acid inhibits the reaction [Cisplatin promotes the reaction [Adenosine Diphosphate Ribose results in increased activity of TRPM2 protein]] (PMID 35395232)
- 4-amylcinnamoylanthranilic acid inhibits the reaction [Eicosapentaenoic Acid promotes the reaction [Cisplatin promotes the reaction [Adenosine Diphosphate Ribose results in increased activity of TRPM2 protein]]] (PMID 35395232)
- Cisplatin promotes the reaction [Adenosine Diphosphate Ribose results in increased activity of TRPM2 protein] (PMID 35395232)
- Eicosapentaenoic Acid promotes the reaction [Cisplatin promotes the reaction [Adenosine Diphosphate Ribose results in increased activity of TRPM2 protein]] (PMID 35395232)
- [Cisplatin co-treated with jinfukang] results in increased expression of TRPT1 mRNA (PMID 27392435)
- TRPV2 protein results in increased susceptibility to Cisplatin (PMID 32751388)
- [Cisplatin co-treated with jinfukang] results in decreased expression of TSC22D1 mRNA (PMID 27392435)
- [Piroxicam co-treated with Cisplatin] results in decreased expression of TSC22D1 mRNA (PMID 21858171)
- [Cisplatin co-treated with jinfukang] results in decreased expression of TSC22D1-AS1 mRNA (PMID 27392435)
- [Cisplatin co-treated with jinfukang] results in decreased expression of TSC22D2 mRNA (PMID 27392435)
- [Cisplatin co-treated with jinfukang] results in decreased expression of TSHZ3 mRNA (PMID 27392435)
- [Cisplatin co-treated with jinfukang] results in increased expression of TSKU mRNA (PMID 27392435)
- [Cisplatin co-treated with jinfukang] results in increased expression of TSPAN1 mRNA (PMID 27392435)
- [Cisplatin co-treated with jinfukang] results in increased expression of TSPAN10 mRNA (PMID 27392435)
- TSPAN12 protein affects the susceptibility to Cisplatin (PMID 16217747)
- [Cisplatin co-treated with jinfukang] results in decreased expression of TSPAN13 mRNA (PMID 27392435)
- [Cisplatin co-treated with jinfukang] results in increased expression of TSPAN15 mRNA (PMID 27392435)
- [Cisplatin co-treated with jinfukang] results in decreased expression of TSPAN2 mRNA (PMID 27392435)
- [Cisplatin co-treated with jinfukang] results in increased expression of TSPAN33 mRNA (PMID 27392435)
- [Cisplatin co-treated with jinfukang] results in increased expression of TSPAN7 mRNA (PMID 27392435)
- [Cisplatin co-treated with jinfukang] results in increased expression of TSPO mRNA (PMID 27392435)
- [Cisplatin co-treated with jinfukang] results in increased expression of TSR3 mRNA (PMID 27392435)
- [Cisplatin co-treated with jinfukang] results in decreased expression of TSSK2 mRNA (PMID 27392435)
- [Cisplatin co-treated with jinfukang] results in increased expression of TSSK3 mRNA (PMID 27392435)
- [Cisplatin co-treated with jinfukang] results in increased expression of TST mRNA (PMID 27392435)
- [Cisplatin co-treated with jinfukang] results in increased expression of TTC12 mRNA (PMID 27392435)
- [Cisplatin co-treated with jinfukang] results in decreased expression of TTC28 mRNA (PMID 27392435)
- [Piroxicam co-treated with Cisplatin] results in increased expression of TTC3 mRNA (PMID 21858171)
- [Cisplatin co-treated with jinfukang] results in decreased expression of TTC3P1 mRNA (PMID 27392435)
- [Cisplatin co-treated with jinfukang] results in decreased expression of TTC7B mRNA (PMID 27392435)
- Cisplatin promotes the reaction [Piroxicam results in decreased expression of TTK mRNA] (PMID 21858171)
- [Cisplatin co-treated with jinfukang] results in increased expression of TTLL1 mRNA (PMID 27392435)
- [Cisplatin co-treated with jinfukang] results in decreased expression of TTLL11 mRNA (PMID 27392435)
- [Cisplatin co-treated with jinfukang] results in increased expression of TTLL6 mRNA (PMID 27392435)
- [Cisplatin co-treated with jinfukang] results in decreased expression of TTLL7 mRNA (PMID 27392435)
- [Cisplatin co-treated with jinfukang] results in increased expression of TTYH2 mRNA (PMID 27392435)
- [Cisplatin co-treated with jinfukang] results in increased expression of TTYH3 mRNA (PMID 27392435)
- [Cisplatin co-treated with jinfukang] results in increased expression of TUB mRNA (PMID 27392435)
- [Cisplatin co-treated with jinfukang] results in decreased expression of TUBA1A mRNA (PMID 27392435)
- Folic Acid affects the reaction [Cisplatin affects the expression of TUBA1A mRNA] (PMID 16898872)
- [Cisplatin co-treated with jinfukang] results in decreased expression of TUBA1C mRNA (PMID 27392435)
- [Cisplatin co-treated with jinfukang] results in increased expression of TUBA3FP mRNA (PMID 27392435)
- [Cisplatin co-treated with jinfukang] results in decreased expression of TUBA4A mRNA (PMID 27392435)
- Cisplatin promotes the reaction [jinfukang results in decreased expression of TUBB2A mRNA] (PMID 27392435)
- jinfukang promotes the reaction [Cisplatin results in decreased expression of TUBB2A mRNA] (PMID 27392435)
- TUBB2A protein affects the susceptibility to Cisplatin (PMID 16217747)
- Cisplatin promotes the reaction [jinfukang results in decreased expression of TUBB2B mRNA] (PMID 27392435)
- jinfukang promotes the reaction [Cisplatin results in decreased expression of TUBB2B mRNA] (PMID 27392435)
- [Cisplatin co-treated with jinfukang] results in decreased expression of TUFT1 mRNA (PMID 27392435)
- [Cisplatin co-treated with jinfukang] results in increased expression of TWF2 mRNA (PMID 27392435)
- U 0126 inhibits the reaction [Cisplatin results in increased expression of TWIST1 mRNA] (PMID 21618587)
- [Cisplatin co-treated with jinfukang] results in increased expression of TXN mRNA (PMID 27392435)
- TXN protein results in decreased susceptibility to Cisplatin (PMID 10754530)
- Cisplatin promotes the reaction [TXNRD1 protein binds to TXN1 protein] (PMID 20851179)
- Cisplatin promotes the reaction [TXNRD1 protein binds to TXNDC17 protein] (PMID 20851179)
- Cisplatin inhibits the reaction [Piroxicam results in decreased expression of TXNDC9 mRNA] (PMID 21858171)
- [Cisplatin co-treated with jinfukang] results in decreased expression of TXNIP mRNA (PMID 27392435)
- Cisplatin inhibits the reaction [Piroxicam results in decreased expression of TXNIP mRNA] (PMID 21858171)
- Cisplatin promotes the reaction [jinfukang results in decreased expression of TXNL4B mRNA] (PMID 27392435)
- jinfukang promotes the reaction [Cisplatin results in decreased expression of TXNL4B mRNA] (PMID 27392435)
- TXNRD1 protein results in decreased susceptibility to Cisplatin (PMID 10490269)
- [Cisplatin co-treated with jinfukang] results in decreased expression of TXNRD2 mRNA (PMID 27392435)
- acetylleucyl-leucyl-norleucinal inhibits the reaction [[Fluorouracil co-treated with Cisplatin] results in decreased stability of TYMP protein] (PMID 21444628)
- benzyloxycarbonylleucyl-leucyl-leucine aldehyde inhibits the reaction [[Fluorouracil co-treated with Cisplatin] results in decreased stability of TYMP protein] (PMID 21444628)
- [Curcumin results in decreased expression of TYMP protein] which results in increased susceptibility to Cisplatin (PMID 21493726)
- [Fluorouracil co-treated with Cisplatin] results in decreased stability of TYMP protein (PMID 21444628)
- TYMP protein results in decreased susceptibility to Cisplatin (PMID 21444628)
- U 0126 inhibits the reaction [Cisplatin results in decreased degradation of TYMP protein] (PMID 21444628)
- acetylleucyl-leucyl-norleucinal inhibits the reaction [[Fluorouracil co-treated with Cisplatin] results in decreased stability of TYMS protein] (PMID 21444628)
- benzyloxycarbonylleucyl-leucyl-leucine aldehyde inhibits the reaction [[Fluorouracil co-treated with Cisplatin] results in decreased stability of TYMS protein] (PMID 21444628)
- [Cisplatin co-treated with Fluorouracil] results in decreased expression of TYMS mRNA (PMID 15737843)
- [Fluorouracil co-treated with Cisplatin] results in decreased stability of TYMS protein (PMID 21444628)
- TYMS gene polymorphism results in decreased susceptibility to [Fluorouracil co-treated with Cisplatin] (PMID 16622263)
- TYMS gene polymorphism results in increased susceptibility to [Leucovorin co-treated with Fluorouracil co-treated with Cisplatin co-treated with Paclitaxel] (PMID 16424979)
- TYMS protein results in decreased susceptibility to Cisplatin (PMID 21444628)
- U 0126 inhibits the reaction [Cisplatin results in decreased degradation of TYMS protein] (PMID 21444628)
- [Cisplatin co-treated with jinfukang] results in increased expression of TYMSOS mRNA (PMID 27392435)
- [Cisplatin co-treated with jinfukang] results in increased expression of TYSND1 mRNA (PMID 27392435)
- [Cisplatin co-treated with jinfukang] results in decreased expression of UAP1 mRNA (PMID 27392435)
- [Cisplatin co-treated with jinfukang] results in increased expression of UAP1L1 mRNA (PMID 27392435)
- [Cisplatin co-treated with jinfukang] results in decreased expression of UBA6-DT mRNA (PMID 27392435)
- [Cisplatin co-treated with jinfukang] results in increased expression of UBAC2 mRNA (PMID 27392435)
- Cisplatin inhibits the reaction [Piroxicam results in decreased expression of UBE2B mRNA] (PMID 21858171)
- [Cisplatin co-treated with jinfukang] results in increased expression of UBE2D4 mRNA (PMID 27392435)
- [Cisplatin co-treated with jinfukang] results in increased expression of UBE2L6 mRNA (PMID 27392435)
- Cisplatin affects the reaction [Piroxicam results in decreased expression of UBE2N mRNA] (PMID 21858171)
- [Cisplatin co-treated with jinfukang] results in increased expression of UBE2T mRNA (PMID 27392435)
- [Cisplatin co-treated with jinfukang] results in decreased expression of UBL3 mRNA (PMID 27392435)
- [Cisplatin co-treated with jinfukang] results in increased expression of UBL7 mRNA (PMID 27392435)
- [Cisplatin co-treated with jinfukang] results in decreased expression of UBR3 mRNA (PMID 27392435)
- [Cisplatin co-treated with jinfukang] results in decreased expression of UBR5 mRNA (PMID 27392435)
- [Cisplatin co-treated with jinfukang] results in increased expression of UCP2 mRNA (PMID 27392435)
- [Quercetin co-treated with Cisplatin] results in increased expression of UCP2 mRNA (PMID 24999622)
- UCP2 protein affects the susceptibility to Cisplatin (PMID 16217747)
- [Cisplatin co-treated with jinfukang] results in decreased expression of UCP3 mRNA (PMID 27392435)
- UGT1A1 protein affects the susceptibility to Cisplatin (PMID 16217747)
- UGT1A3 protein affects the susceptibility to Cisplatin (PMID 16217747)
- UGT1A6 protein affects the susceptibility to Cisplatin (PMID 16217747)
- [Cisplatin co-treated with jinfukang] results in increased expression of UGT1A7 mRNA (PMID 27392435)
- [Cisplatin co-treated with jinfukang] results in increased expression of UGT1A9 mRNA (PMID 27392435)
- [Cisplatin co-treated with jinfukang] results in increased expression of UGT2B7 mRNA (PMID 27392435)
- [Cisplatin co-treated with jinfukang] results in decreased expression of UHRF1 mRNA (PMID 27392435)
- [Cisplatin results in decreased susceptibility to Cisplatin] which results in increased expression of UIMC1 mRNA (PMID 30871063)
- [Cisplatin co-treated with jinfukang] results in increased expression of ULBP2 mRNA (PMID 27392435)
- [Cisplatin co-treated with jinfukang] results in increased expression of ULK3 mRNA (PMID 27392435)
- [Cisplatin co-treated with jinfukang] results in decreased expression of ULK4 mRNA (PMID 27392435)
- [Cisplatin co-treated with jinfukang] results in increased expression of UNC119 mRNA (PMID 27392435)
- UNC5C results in increased susceptibility to Cisplatin (PMID 21600761)
- [Cisplatin co-treated with jinfukang] results in decreased expression of UNC5CL mRNA (PMID 27392435)
- [Cisplatin co-treated with jinfukang] results in increased expression of UNC93B1 mRNA (PMID 27392435)
- [Cisplatin co-treated with jinfukang] results in increased expression of UNKL mRNA (PMID 27392435)
- [Cisplatin co-treated with jinfukang] results in decreased expression of UPK1A mRNA (PMID 27392435)
- UPK1B protein affects the susceptibility to Cisplatin (PMID 16217747)
- [Cisplatin co-treated with jinfukang] results in decreased expression of UPP1 mRNA (PMID 27392435)
- [Cisplatin co-treated with jinfukang] results in increased expression of URB1-AS1 mRNA (PMID 27392435)
- [Cisplatin co-treated with jinfukang] results in decreased expression of URB2 mRNA (PMID 27392435)
- URI1 protein affects the susceptibility to Cisplatin (PMID 16217747)
- URI1 results in decreased susceptibility to Cisplatin (PMID 21397856)
- UROD protein results in decreased susceptibility to Cisplatin (PMID 21270338)
- [Cisplatin co-treated with jinfukang] results in increased expression of USH1C mRNA (PMID 27392435)
- [Cisplatin co-treated with jinfukang] results in decreased expression of USP12 mRNA (PMID 27392435)
- [Cisplatin co-treated with jinfukang] results in increased expression of USP18 mRNA (PMID 27392435)
- [Cisplatin co-treated with jinfukang] results in decreased expression of USP2 mRNA (PMID 27392435)
- [Cisplatin co-treated with jinfukang] results in increased expression of USP27X mRNA (PMID 27392435)
- [Cisplatin co-treated with jinfukang] results in decreased expression of USP32P2 mRNA (PMID 27392435)
- [Cisplatin co-treated with jinfukang] results in increased expression of USP35 mRNA (PMID 27392435)
- USP39 protein inhibits the reaction [Cisplatin results in increased abundance of Reactive Oxygen Species] (PMID 34822033)
- USP39 protein results in decreased susceptibility to Cisplatin (PMID 34822033)
- [Cisplatin co-treated with jinfukang] results in decreased expression of USP43 mRNA (PMID 27392435)
- [Cisplatin co-treated with jinfukang] results in decreased expression of USP47 mRNA (PMID 27392435)
- [Cisplatin co-treated with jinfukang] results in decreased expression of USP53 mRNA (PMID 27392435)
- [Cisplatin co-treated with Panobinostat] affects the expression of UST mRNA (PMID 21791302)
- [Cisplatin co-treated with jinfukang] results in decreased expression of UTP14A mRNA (PMID 27392435)
- [Cisplatin co-treated with jinfukang] results in decreased expression of UTP20 mRNA (PMID 27392435)
- [Cisplatin co-treated with jinfukang] results in decreased expression of UTP23 mRNA (PMID 27392435)
- [Cisplatin co-treated with jinfukang] results in decreased expression of UTRN mRNA (PMID 27392435)
- [Cisplatin co-treated with jinfukang] results in increased expression of VAMP1 mRNA (PMID 27392435)
- [Cisplatin co-treated with jinfukang] results in increased expression of VAMP8 mRNA (PMID 27392435)
- [Cisplatin co-treated with jinfukang] results in increased expression of VANGL2 mRNA (PMID 27392435)
- VAPA protein affects the susceptibility to Cisplatin (PMID 16217747)
- Cisplatin promotes the reaction [jinfukang results in decreased expression of VAV1 mRNA] (PMID 27392435)
- jinfukang promotes the reaction [Cisplatin results in decreased expression of VAV1 mRNA] (PMID 27392435)
- VAV3 protein affects the susceptibility to Cisplatin (PMID 16217747)
- [Cisplatin co-treated with jinfukang] results in increased expression of VCF1 mRNA (PMID 27392435)
- [Cisplatin co-treated with jinfukang] results in decreased expression of VCL mRNA (PMID 27392435)
- [Cisplatin co-treated with jinfukang] results in decreased expression of VCPKMT mRNA (PMID 27392435)
- [Cisplatin co-treated with Panobinostat] affects the expression of VCX mRNA (PMID 21791302)
- [Cisplatin co-treated with Panobinostat] affects the expression of VCX3A mRNA (PMID 21791302)
- [Arsenic Trioxide results in increased expression of VDAC1 protein] which results in increased susceptibility to Cisplatin (PMID 22285227)
- [Cisplatin co-treated with jinfukang] results in increased expression of VDAC3 mRNA (PMID 27392435)
- [Cisplatin co-treated with ciglitazone] results in decreased expression of VEGFA (PMID 21681689)
- [[Cisplatin co-treated with ciglitazone] results in decreased expression of VEGFA] which results in decreased abundance of Dinoprostone (PMID 21681689)
- [Cisplatin co-treated with Methotrexate co-treated with Doxorubicin] results in increased expression of VEGFA protein (PMID 20158913)
- [Cisplatin co-treated with Paclitaxel] results in increased expression of VEGFA mRNA (PMID 20705681)
- [Cisplatin results in decreased susceptibility to Cisplatin] which results in increased expression of VEGFA mRNA (PMID 30871063)
- eprenetapopt deficiency promotes the reaction [Cisplatin results in increased expression of VEGFA mRNA] (PMID 29690507)
- [Oxygen deficiency co-treated with eprenetapopt co-treated with Cisplatin] results in increased expression of VEGFA mRNA (PMID 29690507)
- Topotecan inhibits the reaction [Cisplatin results in increased expression of VEGFA mRNA] (PMID 20935474)
- [Cisplatin co-treated with jinfukang] results in increased expression of VEGFB mRNA (PMID 27392435)
- [Cisplatin co-treated with Paclitaxel] results in increased expression of VEGFD mRNA (PMID 20705681)
- [Cisplatin co-treated with jinfukang] results in decreased expression of VEPH1 mRNA (PMID 27392435)
- [Cisplatin co-treated with jinfukang] results in increased expression of VESTAR mRNA (PMID 27392435)
- [Cisplatin co-treated with jinfukang] results in decreased expression of VGF mRNA (PMID 27392435)
- [Cisplatin co-treated with jinfukang] results in decreased expression of VGLL3 mRNA (PMID 27392435)
- Cisplatin promotes the reaction [SC-66 compound results in decreased expression of VIM protein] (PMID 34687144)
- SC-66 compound promotes the reaction [Cisplatin results in decreased expression of VIM protein] (PMID 34687144)
- U 0126 inhibits the reaction [Cisplatin results in increased expression of VIM mRNA] (PMID 21618587)
- [Cisplatin co-treated with jinfukang] results in decreased expression of VIP mRNA (PMID 27392435)
- VIT mRNA results in increased susceptibility to Cisplatin (PMID 25199881)
- [Cisplatin co-treated with jinfukang] results in increased expression of VMA22 mRNA (PMID 27392435)
- [Cisplatin co-treated with jinfukang] results in increased expression of VMAC mRNA (PMID 27392435)
- [Cisplatin co-treated with jinfukang] results in decreased expression of VPS13B mRNA (PMID 27392435)
- VPS37A protein results in increased susceptibility to Cisplatin (PMID 31152734)
- VPS52 protein affects the susceptibility to Cisplatin (PMID 16217747)
- [Cisplatin co-treated with jinfukang] results in increased expression of VSIG1 mRNA (PMID 27392435)
- [Cisplatin co-treated with jinfukang] results in increased expression of VSIG10L mRNA (PMID 27392435)
- [Cisplatin co-treated with jinfukang] results in decreased expression of VSTM1 mRNA (PMID 27392435)
- [Cisplatin co-treated with jinfukang] results in decreased expression of VSX1 mRNA (PMID 27392435)
- [Cisplatin co-treated with jinfukang] results in decreased expression of VTI1A mRNA (PMID 27392435)
- [Cisplatin co-treated with jinfukang] results in increased expression of VWA1 mRNA (PMID 27392435)
- VWA5A protein affects the susceptibility to Cisplatin (PMID 16217747)
- [Cisplatin co-treated with jinfukang] results in increased expression of VWA7 mRNA (PMID 27392435)
- [Cisplatin co-treated with jinfukang] results in increased expression of VWCE mRNA (PMID 27392435)
- [Cisplatin co-treated with jinfukang] results in decreased expression of VXN mRNA (PMID 27392435)
- [Cisplatin co-treated with jinfukang] results in decreased expression of WAPL mRNA (PMID 27392435)
- [Cisplatin co-treated with jinfukang] results in increased expression of WASHC2A mRNA (PMID 27392435)
- [Cisplatin co-treated with jinfukang] results in increased expression of WBP2 mRNA (PMID 27392435)
- [Cisplatin co-treated with jinfukang] results in decreased expression of WDFY3 mRNA (PMID 27392435)
- [Cisplatin co-treated with jinfukang] results in decreased expression of WDPCP mRNA (PMID 27392435)
- WDR46 protein affects the susceptibility to Cisplatin (PMID 16217747)
- [Cisplatin co-treated with jinfukang] results in increased expression of WDR59 mRNA (PMID 27392435)
- [Cisplatin co-treated with jinfukang] results in increased expression of WDR81 mRNA (PMID 27392435)
- [Cisplatin co-treated with jinfukang] results in decreased expression of WDR90 mRNA (PMID 27392435)
- [Cisplatin co-treated with jinfukang] results in decreased expression of WEE1 mRNA (PMID 27392435)
- WEE1 protein results in decreased susceptibility to Cisplatin (PMID 34664776)
- WFDC2 protein affects the susceptibility to Cisplatin (PMID 16217747)
- [Cisplatin co-treated with jinfukang] results in decreased expression of WFIKKN1 mRNA (PMID 27392435)
- [Cisplatin co-treated with jinfukang] results in increased expression of WFS1 mRNA (PMID 27392435)
- [Cisplatin co-treated with jinfukang] results in decreased expression of WHAMM mRNA (PMID 27392435)
- [Cisplatin co-treated with jinfukang] results in decreased expression of WIPF1 mRNA (PMID 27392435)
- [Cisplatin co-treated with jinfukang] results in increased expression of WIPI1 mRNA (PMID 27392435)
- WNK4 results in decreased susceptibility to Cisplatin (PMID 21652733)
- [Cisplatin co-treated with jinfukang] results in increased expression of WNT11 mRNA (PMID 27392435)
- [Cisplatin co-treated with jinfukang] results in increased expression of WNT4 mRNA (PMID 27392435)
- [Cisplatin co-treated with jinfukang] results in decreased expression of WNT5A mRNA (PMID 27392435)
- [Cisplatin results in decreased susceptibility to Cisplatin] which results in increased expression of WNT5A mRNA (PMID 30871063)
- [Cisplatin co-treated with jinfukang] results in decreased expression of WNT5B mRNA (PMID 27392435)
- [Cisplatin co-treated with jinfukang] results in increased expression of WNT7B mRNA (PMID 27392435)
- [Cisplatin co-treated with jinfukang] results in increased expression of WNT9A mRNA (PMID 27392435)
- [Cisplatin results in decreased susceptibility to Cisplatin] which results in increased expression of WRN mRNA (PMID 30871063)
- WT1 results in decreased susceptibility to Cisplatin (PMID 20820871)
- [Cisplatin co-treated with jinfukang] results in decreased expression of WTIP mRNA (PMID 27392435)
- [Cisplatin co-treated with jinfukang] results in decreased expression of WWC1 mRNA (PMID 27392435)
- WWC1 protein affects the susceptibility to Cisplatin (PMID 16217747)
- [Cisplatin co-treated with jinfukang] results in decreased expression of WWC2 mRNA (PMID 27392435)
- [Cisplatin co-treated with jinfukang] results in decreased expression of WWC3 mRNA (PMID 27392435)
- [Cisplatin co-treated with jinfukang] results in increased expression of WWP1 mRNA (PMID 27392435)
- WWTR1 protein inhibits the reaction [Curcumin results in increased susceptibility to Cisplatin] (PMID 33539684)
- XAF1 protein results in increased susceptibility to Cisplatin (PMID 28507149)
- [XAF1 protein results in increased susceptibility to Cisplatin] which results in increased expression of XAF1 protein (PMID 28507149)
- [Cisplatin co-treated with jinfukang] results in decreased expression of XBP1 mRNA (PMID 27392435)
- [Cisplatin co-treated with Panobinostat] affects the expression of XCL1 mRNA (PMID 21791302)
- [Cisplatin co-treated with Panobinostat] affects the expression of XCL2 mRNA (PMID 21791302)
- [Cisplatin co-treated with jinfukang] results in increased expression of XDH mRNA (PMID 27392435)
- [Arsenic Trioxide co-treated with Cisplatin] affects the expression of XIAP mRNA (PMID 21118639)
- [Cisplatin co-treated with Arsenic Trioxide] results in decreased expression of XIAP protein (PMID 29944906)
- [Cisplatin results in decreased susceptibility to Cisplatin] which results in increased expression of XIAP mRNA (PMID 30871063)
- [[Colforsin co-treated with 1-Methyl-3-isobutylxanthine] results in increased expression of XIAP protein] which results in decreased susceptibility to Cisplatin (PMID 21255191)
- Sirolimus promotes the reaction [Cisplatin results in decreased expression of XIAP protein] (PMID 18058806)
- XIAP protein affects the susceptibility to Cisplatin (PMID 18071906)
- XIAP protein results in decreased susceptibility to Cisplatin (PMID 11911975, 14654915, 15863139)
- [Cisplatin co-treated with jinfukang] results in increased expression of XKR8 mRNA (PMID 27392435)
